RHEA:76203: pyridoxine(out) + n H(+)(out) = pyridoxine(in) + n H(+)(in)

Left side:
- pyridoxine (outside): CHEBI:16709; formula C8H11NO3, charge 0; SMILES Cc1ncc(CO)c(CO)c1O
- n x H(+) [hydron] (outside): CHEBI:15378; formula H, charge 1; SMILES [H+]
Right side:
- pyridoxine (inside): CHEBI:16709; formula C8H11NO3, charge 0; SMILES Cc1ncc(CO)c(CO)c1O
- n x H(+) [hydron] (inside): CHEBI:15378; formula H, charge 1; SMILES [H+]
Reaction SMILES (left to right): CC1=C(O)C(CO)=C(CO)C=N1.[H+].[H+].[H+].[H+].[H+]>>CC1=C(O)C(CO)=C(CO)C=N1.[H+].[H+].[H+].[H+].[H+]
Status: approved, transport across a membrane, chemically balanced.

Enzymes curated in Swiss-Prot (9 proteins, 6 organisms):
- Homo sapiens (Human): SLC19A2, Thiamine transporter 1 (O60779; experimental; PMID:33008889, PMID:35512554, PMID:35724964); SLC49A4, Solute carrier family 49 member 4 (Q96SL1; experimental; PMID:21692750, PMID:36456177); SLC19A3, Thiamine transporter 2 (Q9BZV2; experimental; PMID:33008889, PMID:35512554, PMID:35724964, PMID:36456177)
- Mus musculus (Mouse): Slc49a4, Solute carrier family 49 member 4 (Q8BFQ6; by similarity); Slc19a2, Thiamine transporter 1 (Q9EQN9; experimental; PMID:35512554, PMID:35724964)
- Xenopus laevis (African clawed frog): slc49a4, Solute carrier family 49 member 4 homolog (Q6GNV7; experimental; PMID:21692750)
- Macaca fascicularis (Crab-eating macaque) (Cynomolgus monkey): SLC19A3, Thiamine transporter 2 (Q4R877; by similarity)
- Rattus norvegicus (Rat): Slc49a4, Solute carrier family 49 member 4 (Q66H95; by similarity)
- Xenopus tropicalis (Western clawed frog) (Silurana tropicalis): slc49a4, Solute carrier family 49 member 4 homolog (Q501I9; by similarity)

Literature: PMID:33008889, PMID:23551747, PMID:36456177, PMID:15701794
